Organism: Pseudomonas aeruginosa PAO1
Location: Cytoplasmic
General function: regulation of transcription, DNA-templated, denitrification pathway, regulation of transcription, DNA-templated, positive regulation of nitrogen compound metabolic process, positive regulation of oxidoreductase activity, response to nitric oxide
Specific function: DNA binding, sequence-specific DNA binding transcription factor activity

## Gene Ontology
Component: intracellular
Function: DNA binding; sequence-specific DNA binding transcription factor activity
Process: regulation of transcription, DNA-templated; denitrification pathway; regulation of transcription, DNA-templated; positive regulation of nitrogen compound metabolic process; positive regulation of oxidoreductase activity; response to nitric oxide

Protein: transcriptional regulator Dnr (dnr, PA0527)